Regulon: YhcF regulon
Organism: Clostridium kluyveri DSM 555
Source: RegPrecise 3
Regulator type: Transcription factor
Size: 4 genes in 2 operons
Method: comparative genomics reconstruction; positions are relative to the first gene's start codon
Biological process: Multidrug resistance; Multidrug efflux
Regulator family: GntR/Others
Regulator locus tag: CKL_2363
Regulog: YhcF - Clostridia-1

Regulated operons:
- yhcF-yhcG-yhcI. Site: GTGTATTATTATAATAGAACAC at -44 (score 5.3). Genes: yhcF (CKL_2363): Transcriptional regulator, GntR family; yhcG (CKL_2362): ABC-type multidrug transport system, ATPase component; yhcI (CKL_2361): ABC-type multidrug transport system, permease component.
- CAC3585. Site: GTGTATTATAACTATAGTACAC at -69 (score 5.9). Genes: CAC3585 (CKL_1661): ABC-type multidrug transport system, ATPase component.
